Reaction: H(+) (MNXM1) + NADPH (MNXM738702) + precondylocarpine acetate (MNXM746842) = NADP(+) (MNXM5) + dihydroprecondylocarpine acetate (MNXM746843)
Mass and charge balanced.

The same reaction in each source database:
- MetaCyc: dihydroprecondylocarpine acetate + NADP+ <= precondylocarpine acetate + NADPH + H+
- Rhea: dihydroprecondylocarpine acetate + NADP(+) = precondylocarpine acetate + NADPH + H(+)

Names: precondylocarpine acetate reductase
EC numbers: 1.3.1.128 (precondylocarpine acetate reductase); 1.3.1.M18
Source identifiers: MetaCyc RXN-19978, Rhea 58576
MetaNetX MNXR171144
